Organism: Saccharomyces cerevisiae S288C
EC: 3.1.4.46

Function
Glycerophosphocholine glycerophosphodiesterase responsible for the hydrolysis of intracellular glycerophosphocholine into glycerol-phosphate and choline. The choline is used for phosphatidyl-choline synthesis. Required for utilization of glycerophosphocholine as phosphate source.

Reactions catalysed
Glycerophosphocholine + Water => Hydrogen Ion + Glycerol 3-phosphate + Choline
Glycerophosphocholine + Water => Ethanol + Choline

Enzyme or complex: Glycerophosphodiester phosphodiesterase GDE1 (GDE1, UniProt Q02979)